Pathway figure: Multiple previously established signaling cascades in activated mast cells with quantitative proteomic data from MCP5 cells represented as heatmap bars beside individual proteins
Paper: Quantitative Time-Resolved Phosphoproteomic Analysis of Mast Cell Signaling. Lulu Cao, et al. J Immunol. ;179(9):5864-5876. PMC2727709, F1
Text mining of the figure suggests these Homo sapiens genes: IL3, BTK, SYK, FYN, SRC, LYN, GRB2, TYK2, GAB2, PC
Text mining of the figure suggests these Mus musculus genes: Il3, Btk, Syk, Fyn, Src, Lyn, Grb2, ras, Tyk2, Gab2, pc

Caption: Multiple previously established signaling cascades in activated mast cells with quantitative proteomic data from MCP5 cells represented as heatmap bars beside individual proteins. These heatmap bars represent the change of abundance of phosphorylation on known mast cell signaling proteins through a timecourse of Fc receptor stimulation (as additionally portrayed in ). a) FcεRI-mediated activation pathways. b) IL-3 receptor mediated pathway. c) A representative inhibitory pathway. Syk: spleen tyrosine kinase; LAT: linker for activation of T cells; Grb2: growth-factor-receptor-bound protein 2; Sos: son of sevenless homologue; SHC: SH2-domain-containing transforming protein C; Gads: Grb2-related adaptor protein 2; SLP76: SH2-domain-containing leukocyte protein of 65 kDa; PLCγ: phospholipase C γ; NTAL: non T cell activation linker; Gab2: Grb2-associated binding protein 2; ERK: extracellular-signal-regulated kinase; PLA2: phospholipase A2; p38: Mitogen activated protein kinase 14; PIP2: phosphatidylinositol-4,5-bisphosphate; PIP3: phosphatidylinositol-3,4,5-triphosphate; BTK: bruton's tyrosine kinase; DAG: diacylglycerol; InsP3: inositol-1,4,5-triphosphate; PKC: protein kinase C; SHP1/SHP2: SH2 containing protein tyrosine phosphatase 1/2; Srcs: Src family kinases ; Dok1: docking protein, 62 KD; RasGAP: GTPase activating protein .
